MNXR145611: inositol-phosphate phosphatase

Reaction: 1D-myo-inositol 1-phosphate + H2O = inositol + phosphate
Mass and charge balanced.
Compounds:
- 1D-myo-inositol 1-phosphate (MNXM1364687; chebi:58433), C6H11O9P, charge -2, SMILES O=P([O-])([O-])O[C@@H]1[C@H](O)[C@H](O)[C@@H](O)[C@H](O)[C@H]1O
- H2O (WATER; mnx:WATER), H2O, charge 0, SMILES [H]O[H]
- inositol (MNXM727692; chebi:24848), C6H12O6, charge 0, SMILES OC1C(O)C(O)C(O)C(O)C1O
- phosphate (MNXM9; chebi:43474), HO4P, charge -2, SMILES [H]OP(=O)([O-])[O-]
EC numbers: 3.1.3.25 (inositol-phosphate phosphatase); 3.1.3.57 (inositol-1,4-bisphosphate 1-phosphatase)

The same reaction in each source database:
- SABIO-RK 1422: H2O + 1D-myo-Inositol 1-phosphate = Phosphate + myo-Inositol
